Jdp2 (MGI:MGI:1932093)
GO-CAM causal activity model. Organism: Mus musculus.

Annotated activities:
- Jdp2 has DNA binding [direct assay: PMID 11231009]
- Jdp2 has chromatin binding; input Cebpd [direct assay: PMID 17464331]
- Jdp2 has chromatin binding; input Cebpb [direct assay: PMID 17464331]
- Jdp2 has histone chaperone activity [genetic interaction: PMID 17464331]
- Jdp2 has histone deacetylase binding; input Hdac3 [physical interaction: PMID 17464331]
- Jdp2 acts causally upstream of or within negative regulation of transcription by RNA polymerase II (input Cebpd) [direct assay: PMID 17464331]
- Jdp2 acts causally upstream of or within chromatin remodeling [genetic interaction: PMID 17464331]
- Jdp2 acts causally upstream of or within negative regulation of fat cell differentiation (occurs in adipose tissue) [direct assay: PMID 17464331]
- Jdp2 acts causally upstream of or within negative regulation of transcription by RNA polymerase II [direct assay: PMID 11231009]
- Jdp2 has protein binding; input Atf2 [physical interaction: PMID 11231009]
- Jdp2 has protein binding; input Jdp2 [physical interaction: PMID 11231009]
Other statements:
- Jdp2 (located in nucleus (part of fibroblast)) [direct assay: PMID 17464331]